S-adenosyl-L-methionine biosynthesis in Staphylococcus aureus (strain Mu50 / ATCC 700699)

Class: Amino-acid biosynthesis

Sub-pathway: S-adenosyl-L-methionine from L-methionine
Step 1 of 1: S-adenosylmethionine synthase, gene metK (SAV1790), UniProt P66766, EC 2.5.1.6
  L-methionine + ATP + H2O = S-adenosyl-L-methionine + phosphate + diphosphate [RHEA:21080]
  Cofactors: Mg(2+), K(+)
  Location: Cytoplasm
  Evidence for the pathway: by sequence model
